MNXR95477: N6 acetyl LL 2 6 diaminoheptanedioate amidohydrolase

Reaction: N-acetyl-(2S,6S)-2,6-diaminopimelate + H2O = acetate + (2S,6S)-2,6-diaminopimelate
Mass and charge balanced.
EC numbers: 3.5.1.47 (N-acetyldiaminopimelate deacetylase)

The same reaction in each source database:
- BiGG ADPDA (N6 acetyl LL 2 6 diaminoheptanedioate amidohydrolase): LL-2,6-Diaminoheptanedioate + Acetate = H2O H2O + N6 Acetyl LL 2 6 diaminopimelate C9H15N2O5
- BiGG DAPDA (N-acetyl-L,L-diaminopimelate deacetylase): LL-2,6-Diaminoheptanedioate + Acetate = H2O H2O + N6-Acetyl-LL-2,6-diaminoheptanedioate
- KEGG R02733 (N6-acetyl-LL-2,6-diaminoheptanedioate amidohydrolase): N6-Acetyl-LL-2,6-diaminoheptanedioate + H2O <=> Acetate + LL-2,6-Diaminoheptanedioate
- MetaCyc N-ACETYLDIAMINOPIMELATE-DEACETYLASE-RXN: H2O + N-acetyl-L,L-2,6-diaminopimelate => L,L-diaminopimelate + acetate
- Rhea 20405: N-acetyl-(2S,6S)-2,6-diaminopimelate + H2O = (2S,6S)-2,6-diaminopimelate + acetate
- ModelSEED rxn01972 (N6-Acetyl-LL-2,6-diaminoheptanedioate amidohydrolase; 6-N-acetyl-LL-2,6-diaminoheptanedioate amidohydrolase; N-acetyl-L-diaminopimelic acid deacylase; N-acetyl-LL-diaminopimelate deacylase; N-acetyldiaminopimelate deacetylase; N6-acetyl-LL-2,6-diaminoheptanedioate amidohydrolase; R02733): H2O + N-acetyl-LL-2,6-diaminopimelate = Acetate + LL-2,6-Diaminopimelate
- VMH DAPDA: Water + N6-Acetyl-LL-2,6-diaminoheptanedioate => LL-2,6-Diaminoheptanedioate + Acetate
- VMH DAPDAi: Water + N6-Acetyl-LL-2,6-diaminoheptanedioate => LL-2,6-Diaminoheptanedioate + Acetate
